# Slc6a1
Organism: Mus musculus
Protein name: Sodium- and chloride-dependent GABA transporter 1

Ligands in cell-cell communication lists:
- gamma-Aminobutyric acid: listed by MEBOCOST; metabolite transporter